Cytosol aminopeptidase (pepA, PA3831); also called Aminopeptidase A/I, Leucine aminopeptidase, LAP, Leucyl aminopeptidase

Organism: Pseudomonas aeruginosa PAO1
Location: Cytoplasmic
General function: Involved in aminopeptidase activity
Specific function: Presumably involved in the processing and regular turnover of intracellular proteins. Catalyzes the removal of unsubstituted N-terminal amino acids from various peptides. Required for plasmid ColE1 site-specific recombination but not in its aminopeptidase activity. Could act as a structural component of the putative nucleoprotein complex in which the Xer recombination reaction takes place

Reactions
R-S-Cysteinylglycine + Water <=> S-Substituted L-cysteine + Glycine

Metabolites
Cysteinylglycine; Glycine; L-Cysteine; L-Proline; L-Prolinylglycine; Water

Gene Ontology
Component: cell part; cytoplasm; intracellular; intracellular part
Function: aminopeptidase activity; binding; catalytic activity; cation binding; exopeptidase activity; hydrolase activity; ion binding; manganese ion binding; metal ion binding; metalloexopeptidase activity; metallopeptidase activity; peptidase activity; peptidase activity, acting on L-amino acid peptides; transition metal ion binding
Process: macromolecule metabolic process; metabolic process; protein metabolic process; proteolysis